FOXK1: innate immunity interactions
Curated in InnateDB. Organism: Homo sapiens.

- Complex of 12 interactors (physical association). anti tag coimmunoprecipitation, epithelial cell, embryonic kidney cell line, PMID 21903422
- FOXK1 interacts with BAP1 (physical association). anti bait coimmunoprecipitation, epithelial cell, embryonic kidney cell line, PMID 19615732; affinity chromatography technology, PMID 19815555; affinity chromatography technology, PMID 19615732